Choline (part 4 of 28)
Mus musculus, Comparative Toxicogenomics Database, MeSH D002794

- [Methionine deficiency co-treated with Choline deficiency co-treated with Folic Acid deficiency] results in decreased methylation of CALN1 gene (PMID 20938992)
- [Methionine deficiency co-treated with Choline deficiency co-treated with Folic Acid deficiency] results in decreased expression of CALR mRNA (PMID 20938992)
- [Methionine deficiency co-treated with Choline deficiency co-treated with Folic Acid deficiency] results in decreased methylation of CALY gene (PMID 20938992)
- [Methionine deficiency co-treated with Choline deficiency co-treated with Folic Acid deficiency] results in increased expression of CAMK2D mRNA (PMID 20938992)
- [Methionine deficiency co-treated with Choline deficiency co-treated with Folic Acid deficiency] results in increased methylation of CAMK2N1 gene (PMID 20938992)
- [Methionine deficiency co-treated with Choline deficiency co-treated with Folic Acid deficiency] results in decreased methylation of and results in increased expression of CAMKK1 (PMID 20938992)
- [Methionine deficiency co-treated with Choline deficiency co-treated with Folic Acid deficiency] results in decreased methylation of CAMKK1 gene (PMID 20938992)
- [Methionine deficiency co-treated with Choline deficiency co-treated with Folic Acid deficiency] results in increased expression of CAMKK1 mRNA (PMID 20938992)
- [Methionine deficiency co-treated with Choline deficiency co-treated with Folic Acid deficiency] results in increased methylation of CAMSAP1 gene (PMID 20938992)
- [Methionine deficiency co-treated with Choline deficiency co-treated with Folic Acid deficiency] results in increased methylation of CAMSAP2 gene (PMID 20938992)
- [Methionine deficiency co-treated with Choline deficiency co-treated with Folic Acid deficiency] results in increased methylation of CAMTA1 gene (PMID 20938992)
- [Methionine deficiency co-treated with Choline deficiency co-treated with Folic Acid deficiency] results in increased expression of CAND2 mRNA (PMID 20938992)
- [Methionine deficiency co-treated with Choline deficiency co-treated with Folic Acid deficiency] results in decreased methylation of CANT1 gene (PMID 20938992)
- [Methionine deficiency co-treated with Choline deficiency co-treated with Folic Acid deficiency] results in increased expression of CAPG mRNA (PMID 20938992)
- [Methionine deficiency co-treated with Choline deficiency co-treated with Folic Acid deficiency] results in increased expression of CAPN6 mRNA (PMID 20938992)
- [Methionine deficiency co-treated with Choline deficiency co-treated with Folic Acid deficiency] results in increased expression of CAPRIN2 mRNA (PMID 20938992)
- [Methionine deficiency co-treated with Choline deficiency co-treated with Folic Acid deficiency] results in increased expression of CAPSL mRNA (PMID 20938992)
- [Methionine deficiency co-treated with Choline deficiency co-treated with Folic Acid deficiency] results in increased methylation of CAPZB gene (PMID 20938992)
- [Methionine deficiency co-treated with Choline deficiency co-treated with Folic Acid deficiency] results in decreased methylation of CAR10 gene (PMID 20938992)
- [Methionine deficiency co-treated with Choline deficiency co-treated with Folic Acid deficiency] results in increased expression of CAR2 mRNA (PMID 20938992)
- [Methionine deficiency co-treated with Choline deficiency co-treated with Folic Acid deficiency] results in increased methylation of CARD10 gene (PMID 20938992)
- [Methionine deficiency co-treated with Choline deficiency co-treated with Folic Acid deficiency] results in decreased expression of CARHSP1 mRNA (PMID 20938992)
- Emodin inhibits the reaction [[Methionine deficiency co-treated with Choline deficiency] results in increased cleavage of CASP1 protein] (PMID 37023836)
- [Methionine deficiency co-treated with Choline deficiency] results in increased cleavage of CASP1 protein (PMID 37023836)
- rhein inhibits the reaction [[Methionine deficiency co-treated with Choline deficiency] results in increased cleavage of CASP1 protein] (PMID 37023836)
- [Methionine deficiency co-treated with Choline deficiency co-treated with Folic Acid deficiency] results in increased expression of CASP12 mRNA (PMID 20938992)
- [Methionine deficiency co-treated with Choline deficiency co-treated with Folic Acid deficiency] results in decreased expression of CASP3 mRNA (PMID 20938992)
- [Methionine deficiency co-treated with Choline deficiency] results in increased expression of CASP3 protein modified form (PMID 28100771)
- [Methionine deficiency co-treated with Choline deficiency co-treated with Folic Acid deficiency] results in increased expression of CASP4 mRNA (PMID 20938992)
- [Methionine deficiency co-treated with Choline deficiency co-treated with Folic Acid deficiency] results in decreased expression of CASP7 mRNA (PMID 20938992)
- [Methionine deficiency co-treated with Choline deficiency co-treated with Folic Acid deficiency] results in decreased methylation of CASP7 gene (PMID 20938992)
- [Methionine deficiency co-treated with Choline deficiency co-treated with Folic Acid deficiency] results in decreased methylation of CASP8 gene (PMID 20938992)
- [Methionine deficiency co-treated with Choline deficiency co-treated with Folic Acid deficiency] results in increased expression of CASZ1 mRNA (PMID 20938992)
- [Methionine deficiency co-treated with Choline deficiency co-treated with Folic Acid deficiency] results in increased methylation of CASZ1 gene (PMID 20938992)
- [Betaine co-treated with Choline co-treated with Folic Acid co-treated with Methionine co-treated with Vitamin B 12 co-treated with Zinc Sulfate co-treated with Ethanol] results in increased activity of CAT protein (PMID 20118189)
- Bezafibrate inhibits the reaction [[Choline deficiency co-treated with Methionine deficiency] results in decreased expression of CAT mRNA] (PMID 18513333)
- caryophyllene inhibits the reaction [[Methionine deficiency co-treated with Choline deficiency] results in decreased expression of CAT mRNA] (PMID 29097836)
- [Choline deficiency co-treated with Folic Acid deficiency] results in decreased expression of CAT protein (PMID 23439872)
- [Choline deficiency co-treated with Methionine deficiency] results in decreased expression of CAT mRNA (PMID 18513333)
- chrysin inhibits the reaction [[Methionine deficiency co-treated with Choline deficiency] results in decreased activity of CAT protein] (PMID 32220030)
- [Methionine deficiency co-treated with Choline deficiency] results in decreased activity of CAT protein (PMID 32220030)
- [Methionine deficiency co-treated with Choline deficiency] results in decreased expression of CAT mRNA (PMID 29097836)
- [PANX1 gene mutant form affects the susceptibility to [Dietary Fats co-treated with Choline deficiency]] which results in increased activity of CAT protein (PMID 29246445)
- [Methionine deficiency co-treated with Choline deficiency co-treated with Folic Acid deficiency] results in increased expression of CAVIN1 mRNA (PMID 20938992)
- [Methionine deficiency co-treated with Choline deficiency co-treated with Folic Acid deficiency] results in increased expression of CAVIN3 mRNA (PMID 20938992)
- [Methionine deficiency co-treated with Choline deficiency co-treated with Folic Acid deficiency] results in decreased methylation of CBARP gene (PMID 20938992)
- [Methionine deficiency co-treated with Choline deficiency co-treated with Folic Acid deficiency] results in decreased expression of CBFA2T2 mRNA (PMID 20938992)
- [Methionine deficiency co-treated with Choline deficiency co-treated with Folic Acid deficiency] results in increased methylation of CBLN2 gene (PMID 20938992)
- [Methionine deficiency co-treated with Choline deficiency co-treated with Folic Acid deficiency] results in increased expression of CBR2 mRNA (PMID 20938992)
- [Methionine deficiency co-treated with Choline deficiency co-treated with Folic Acid deficiency] results in increased expression of CBR3 mRNA (PMID 20938992)
- [Choline deficiency co-treated with Folic Acid deficiency] affects the expression of CBS mRNA (PMID 23439872)
- [Choline deficiency co-treated with Folic Acid deficiency co-treated with Methionine deficiency] results in decreased expression of CBS mRNA (PMID 29127188)
- [Methionine deficiency co-treated with Choline deficiency co-treated with Folic Acid deficiency] results in increased methylation of CBX1 gene (PMID 20938992)
- [Methionine deficiency co-treated with Choline deficiency co-treated with Folic Acid deficiency] results in increased expression of CBX6 mRNA (PMID 20938992)
- [Methionine deficiency co-treated with Choline deficiency co-treated with Folic Acid deficiency] results in decreased methylation of and results in increased expression of CC2D1B (PMID 20938992)
- [Methionine deficiency co-treated with Choline deficiency co-treated with Folic Acid deficiency] results in decreased methylation of CC2D1B gene (PMID 20938992)
- [Methionine deficiency co-treated with Choline deficiency co-treated with Folic Acid deficiency] results in increased expression of CCDC103 mRNA (PMID 20938992)
- [Methionine deficiency co-treated with Choline deficiency co-treated with Folic Acid deficiency] results in increased methylation of CCDC106 gene (PMID 20938992)
- [Methionine deficiency co-treated with Choline deficiency co-treated with Folic Acid deficiency] results in increased methylation of CCDC107 gene (PMID 20938992)
- [Methionine deficiency co-treated with Choline deficiency co-treated with Folic Acid deficiency] results in increased expression of CCDC116 mRNA (PMID 20938992)
- [Methionine deficiency co-treated with Choline deficiency co-treated with Folic Acid deficiency] results in decreased expression of CCDC117 mRNA (PMID 20938992)
- [Methionine deficiency co-treated with Choline deficiency co-treated with Folic Acid deficiency] results in increased expression of CCDC120 mRNA (PMID 20938992)
- [Methionine deficiency co-treated with Choline deficiency co-treated with Folic Acid deficiency] results in decreased methylation of CCDC124 gene (PMID 20938992)
- [Methionine deficiency co-treated with Choline deficiency co-treated with Folic Acid deficiency] results in increased expression of CCDC3 mRNA (PMID 20938992)
- [Methionine deficiency co-treated with Choline deficiency co-treated with Folic Acid deficiency] results in decreased methylation of CCDC44 gene (PMID 20938992)
- [Methionine deficiency co-treated with Choline deficiency co-treated with Folic Acid deficiency] results in increased expression of CCDC68 mRNA (PMID 20938992)
- [Methionine deficiency co-treated with Choline deficiency co-treated with Folic Acid deficiency] results in increased expression of CCDC80 mRNA (PMID 20938992)
- [Methionine deficiency co-treated with Choline deficiency co-treated with Folic Acid deficiency] results in decreased methylation of CCDC85A gene (PMID 20938992)
- [Methionine deficiency co-treated with Choline deficiency co-treated with Folic Acid deficiency] results in increased methylation of CCDC88B gene (PMID 20938992)
- [Methionine deficiency co-treated with Choline deficiency co-treated with Folic Acid deficiency] results in decreased methylation of CCDC88C gene (PMID 20938992)
- [Methionine deficiency co-treated with Choline deficiency co-treated with Folic Acid deficiency] results in increased methylation of CCDC9 gene (PMID 20938992)
- [Methionine deficiency co-treated with Choline deficiency co-treated with Folic Acid deficiency] results in decreased methylation of CCDC90B gene (PMID 20938992)
- [Methionine deficiency co-treated with Choline deficiency co-treated with Folic Acid deficiency] results in decreased expression of CCDC91 mRNA (PMID 20938992)
- [Methionine deficiency co-treated with Choline deficiency co-treated with Folic Acid deficiency] results in increased expression of CCDC92 mRNA (PMID 20938992)
- [Methionine deficiency co-treated with Choline deficiency co-treated with Folic Acid deficiency] results in increased methylation of CCDC96 gene (PMID 20938992)
- [Dietary Fats co-treated with Choline deficiency] results in increased expression of CCL11 protein (PMID 29246445)
- PANX1 gene mutant form inhibits the reaction [[Dietary Fats co-treated with Choline deficiency] results in increased expression of CCL11 protein] (PMID 29246445)
- [3,4,5,3',4'-pentachlorobiphenyl co-treated with Methionine deficiency co-treated with Choline deficiency] results in increased expression of CCL2 protein (PMID 28973532)
- 3,4,5,3',4'-pentachlorobiphenyl promotes the reaction [[Methionine deficiency co-treated with Choline deficiency] results in increased expression of CCL2 mRNA] (PMID 28973532)
- alisol A 24-acetate inhibits the reaction [[Choline deficiency co-treated with Methionine deficiency] results in increased expression of CCL2 mRNA] (PMID 29883724)
- alisol A 24-acetate inhibits the reaction [[Choline deficiency co-treated with Methionine deficiency] results in increased expression of CCL2 protein] (PMID 29883724)
- alisol A 24-acetate inhibits the reaction [[Methionine deficiency co-treated with Choline deficiency] results in increased expression of CCL2 mRNA] (PMID 27773935)
- alisol A 24-acetate inhibits the reaction [[Methionine deficiency co-treated with Choline deficiency] results in increased expression of CCL2 protein] (PMID 27773935)
- Bezafibrate inhibits the reaction [[Choline deficiency co-treated with Methionine deficiency] results in increased expression of CCL2 mRNA] (PMID 18513333)
- CCL2 protein inhibits the reaction [[Methionine deficiency co-treated with Choline deficiency] results in increased expression of CCN2 mRNA] (PMID 20697377)
- CCL2 protein inhibits the reaction [[Methionine deficiency co-treated with Choline deficiency] results in increased expression of COL1A1 mRNA] (PMID 20697377)
- Chenodeoxycholic Acid affects the reaction [alisol A 24-acetate inhibits the reaction [[Choline deficiency co-treated with Methionine deficiency] results in increased expression of CCL2 mRNA]] (PMID 29883724)
- Chenodeoxycholic Acid inhibits the reaction [[Methionine deficiency co-treated with Choline deficiency] results in increased expression of CCL2 mRNA] (PMID 27773935)
- [Choline deficiency co-treated with Methionine deficiency] results in increased expression of CCL2 mRNA (PMID 18513333, 29883724)
- [Choline deficiency co-treated with Methionine deficiency] results in increased expression of CCL2 protein (PMID 29883724)
- [Methionine deficiency co-treated with Choline deficiency co-treated with Folic Acid deficiency] results in increased expression of CCL2 mRNA (PMID 20938992)
- [Methionine deficiency co-treated with Choline deficiency] results in increased expression of CCL2 mRNA (PMID 23038002, 27773935, 28973532)
- [Methionine deficiency co-treated with Choline deficiency] results in increased expression of CCL2 protein (PMID 27773935)
- Tamoxifen inhibits the reaction [[Methionine deficiency co-treated with Choline deficiency] results in increased expression of CCL2 mRNA] (PMID 23038002)
- [Dietary Fats co-treated with Choline deficiency] results in increased expression of CCL24 protein (PMID 29246445)
- PANX1 gene mutant form inhibits the reaction [[Dietary Fats co-treated with Choline deficiency] results in increased expression of CCL24 protein] (PMID 29246445)
- [Methionine deficiency co-treated with Choline deficiency co-treated with Folic Acid deficiency] results in increased expression of CCL3 mRNA (PMID 20938992)
- [PANX1 gene mutant form affects the susceptibility to [Dietary Fats co-treated with Choline deficiency]] which results in decreased expression of CCL3 protein (PMID 29246445)
- [Methionine deficiency co-treated with Choline deficiency co-treated with Folic Acid deficiency] results in increased expression of CCL4 mRNA (PMID 20938992)
- [PANX1 gene mutant form affects the susceptibility to [Dietary Fats co-treated with Choline deficiency]] which results in decreased expression of CCL5 protein (PMID 29246445)
- [Methionine deficiency co-treated with Choline deficiency co-treated with Folic Acid deficiency] results in increased expression of CCL6 mRNA (PMID 20938992)
- [Methionine deficiency co-treated with Choline deficiency co-treated with Folic Acid deficiency] results in increased expression of CCL7 mRNA (PMID 20938992)
- [PANX1 gene mutant form affects the susceptibility to [Dietary Fats co-treated with Choline deficiency]] which results in decreased expression of CCL9 protein (PMID 29246445)
- [Methionine deficiency co-treated with Choline deficiency co-treated with Folic Acid deficiency] results in decreased methylation of CCN1 gene (PMID 20938992)
- [Dietary Fats co-treated with Choline deficiency co-treated with Methionine deficiency] results in increased expression of CCN2 mRNA (PMID 18991162)
- [Dietary Fats co-treated with Choline deficiency co-treated with Methionine deficiency] results in increased expression of CCN2 protein (PMID 18991162)
- [Methionine deficiency co-treated with Choline deficiency co-treated with Folic Acid deficiency] results in decreased methylation of and results in increased expression of CCN2 (PMID 20938992)
- [Methionine deficiency co-treated with Choline deficiency co-treated with Folic Acid deficiency] results in decreased methylation of CCN2 gene (PMID 20938992)
- [Methionine deficiency co-treated with Choline deficiency co-treated with Folic Acid deficiency] results in increased expression of CCN2 mRNA (PMID 20938992)
- [Methionine deficiency co-treated with Choline deficiency] results in increased expression of CCN2 mRNA (PMID 20697377, 22915297, 27984176)
- olaparib inhibits the reaction [[Methionine deficiency co-treated with Choline deficiency] results in increased expression of CCN2 mRNA] (PMID 27984176)
- Quercetin inhibits the reaction [[Methionine deficiency co-treated with Choline deficiency] results in increased expression of CCN2 mRNA] (PMID 22915297)
- Rosiglitazone inhibits the reaction [[Dietary Fats co-treated with Choline deficiency co-treated with Methionine deficiency] results in increased expression of CCN2 mRNA] (PMID 18991162)
- Rosiglitazone inhibits the reaction [[Dietary Fats co-treated with Choline deficiency co-treated with Methionine deficiency] results in increased expression of CCN2 protein] (PMID 18991162)
- [Methionine deficiency co-treated with Choline deficiency co-treated with Folic Acid deficiency] results in increased expression of CCN5 mRNA (PMID 20938992)
- [Methionine deficiency co-treated with Choline deficiency co-treated with Folic Acid deficiency] results in increased expression of CCNA2 mRNA (PMID 20938992)
- [Methionine deficiency co-treated with Choline deficiency co-treated with Folic Acid deficiency] results in increased expression of CCNB1 mRNA (PMID 20938992)
- [Methionine deficiency co-treated with Choline deficiency co-treated with Folic Acid deficiency] results in decreased methylation of CCNB2 gene (PMID 20938992)
- [Methionine deficiency co-treated with Choline deficiency co-treated with Folic Acid deficiency] results in increased expression of CCND1 mRNA (PMID 20938992)
- [Methionine deficiency co-treated with Choline deficiency co-treated with Folic Acid deficiency] results in increased expression of CCNJL mRNA (PMID 20938992)
- [Methionine deficiency co-treated with Choline deficiency co-treated with Folic Acid deficiency] results in increased methylation of CCNL2 gene (PMID 20938992)
- [Methionine deficiency co-treated with Choline deficiency co-treated with Folic Acid deficiency] results in increased methylation of CCNY gene (PMID 20938992)
- [Choline deficiency co-treated with Folic Acid deficiency] results in increased expression of CCR1 mRNA (PMID 23439872)
- [Methionine deficiency co-treated with Choline deficiency co-treated with Folic Acid deficiency] results in increased expression of CCR2 mRNA (PMID 20938992)
- [Methionine deficiency co-treated with Choline deficiency co-treated with Folic Acid deficiency] results in increased expression of CCR7 mRNA (PMID 20938992)
- [Methionine deficiency co-treated with Choline deficiency co-treated with Folic Acid deficiency] results in increased expression of CCR9 mRNA (PMID 20938992)
- [Methionine deficiency co-treated with Choline deficiency co-treated with Folic Acid deficiency] results in increased expression of CCRL2 mRNA (PMID 20938992)
- [Methionine deficiency co-treated with Choline deficiency co-treated with Folic Acid deficiency] results in decreased methylation of CCT7 gene (PMID 20938992)
- [Methionine deficiency co-treated with Choline deficiency co-treated with Folic Acid deficiency] results in decreased methylation of CD109 gene (PMID 20938992)
- [Choline deficiency co-treated with Folic Acid deficiency co-treated with Methionine deficiency] results in increased expression of CD14 mRNA (PMID 29127188)
- [Methionine deficiency co-treated with Choline deficiency co-treated with Folic Acid deficiency] results in increased expression of CD14 mRNA (PMID 20938992)
- [Methionine deficiency co-treated with Choline deficiency co-treated with Folic Acid deficiency] results in increased methylation of CD164 gene (PMID 20938992)
- [Methionine deficiency co-treated with Choline deficiency co-treated with Folic Acid deficiency] results in increased expression of CD180 mRNA (PMID 20938992)
- [Methionine deficiency co-treated with Choline deficiency co-treated with Folic Acid deficiency] results in increased expression of CD200R1 mRNA (PMID 20938992)
- [Methionine deficiency co-treated with Choline deficiency co-treated with Folic Acid deficiency] results in increased expression of CD207 mRNA (PMID 20938992)
- [Methionine deficiency co-treated with Choline deficiency co-treated with Folic Acid deficiency] results in increased expression of CD244 mRNA (PMID 20938992)
- [Choline deficiency co-treated with Folic Acid deficiency co-treated with Methionine deficiency] results in increased expression of CD24A mRNA (PMID 29127188)
- [Methionine deficiency co-treated with Choline deficiency co-treated with Folic Acid deficiency] results in increased expression of CD24A mRNA (PMID 20938992)
- [Methionine deficiency co-treated with Choline deficiency co-treated with Folic Acid deficiency] results in increased methylation of CD2BP2 gene (PMID 20938992)
- [Methionine deficiency co-treated with Choline deficiency co-treated with Folic Acid deficiency] results in increased expression of CD300A mRNA (PMID 20938992)
- [Methionine deficiency co-treated with Choline deficiency co-treated with Folic Acid deficiency] results in increased expression of CD300C2 mRNA (PMID 20938992)
- [Methionine deficiency co-treated with Choline deficiency co-treated with Folic Acid deficiency] results in increased expression of CD300LF mRNA (PMID 20938992)
- [Methionine deficiency co-treated with Choline deficiency co-treated with Folic Acid deficiency] results in increased expression of CD34 mRNA (PMID 20938992)
- [3,4,5,3',4'-pentachlorobiphenyl co-treated with Methionine deficiency co-treated with Choline deficiency] results in increased expression of CD36 mRNA (PMID 28973532)
- 3,4,5,3',4'-pentachlorobiphenyl inhibits the reaction [[Methionine deficiency co-treated with Choline deficiency] results in increased expression of CD36 mRNA] (PMID 28163111)
- [Choline deficiency co-treated with Folic Acid deficiency co-treated with Methionine deficiency] results in increased expression of CD36 mRNA (PMID 29127188)
- [Choline deficiency co-treated with Methionine deficiency] results in increased expression of CD36 mRNA (PMID 20350562, 25178843)
- [Dietary Fats co-treated with Choline deficiency] results in increased expression of CD36 mRNA (PMID 29246445)
- KEAP1 affects the reaction [[Choline deficiency co-treated with Methionine deficiency] results in increased expression of CD36 mRNA] (PMID 20350562)
- [Methionine deficiency co-treated with Choline deficiency co-treated with aroclor 1260] results in increased expression of CD36 mRNA (PMID 28163111)
- [Methionine deficiency co-treated with Choline deficiency co-treated with Folic Acid deficiency] results in increased expression of CD36 mRNA (PMID 20938992, 22872676)
- [Methionine deficiency co-treated with Choline deficiency] results in increased expression of CD36 mRNA (PMID 18952117, 25712622, 28163111)
- [Methionine deficiency co-treated with Choline deficiency] results in increased expression of CD36 protein (PMID 25712622)
- NFE2L2 affects the reaction [[Choline deficiency co-treated with Methionine deficiency] results in increased expression of CD36 mRNA] (PMID 20350562)
- PANX1 gene mutant form inhibits the reaction [[Dietary Fats co-treated with Choline deficiency] results in increased expression of CD36 mRNA] (PMID 29246445)
- Quercetin inhibits the reaction [[Methionine deficiency co-treated with Choline deficiency] results in increased expression of CD36 mRNA] (PMID 25712622)
- Quercetin inhibits the reaction [[Methionine deficiency co-treated with Choline deficiency] results in increased expression of CD36 protein] (PMID 25712622)
- [Methionine deficiency co-treated with Choline deficiency co-treated with Folic Acid deficiency] results in increased expression of CD37 mRNA (PMID 20938992)
- [Methionine deficiency co-treated with Choline deficiency co-treated with Folic Acid deficiency] results in increased methylation of CD37 gene (PMID 20938992)
- [Methionine deficiency co-treated with Choline deficiency co-treated with Folic Acid deficiency] results in increased expression of CD40 mRNA (PMID 20938992)
- [Methionine deficiency co-treated with Choline deficiency co-treated with Folic Acid deficiency] results in increased expression of CD44 mRNA (PMID 20938992)
- [Methionine deficiency co-treated with Choline deficiency co-treated with Folic Acid deficiency] results in increased expression of CD48 mRNA (PMID 20938992)
- [Methionine deficiency co-treated with Choline deficiency co-treated with Folic Acid deficiency] results in increased expression of CD52 mRNA (PMID 20938992)
- [Dietary Fats co-treated with Choline deficiency] results in increased expression of CD53 mRNA (PMID 29246445)
- [Methionine deficiency co-treated with Choline deficiency co-treated with Folic Acid deficiency] results in increased expression of CD53 mRNA (PMID 20938992)
- PANX1 gene mutant form inhibits the reaction [[Dietary Fats co-treated with Choline deficiency] results in increased expression of CD53 mRNA] (PMID 29246445)
- [Methionine deficiency co-treated with Choline deficiency co-treated with Folic Acid deficiency] results in decreased expression of CD59B mRNA (PMID 20938992)
- [Dietary Fats co-treated with Choline deficiency] results in increased expression of CD5L mRNA (PMID 29246445)
- PANX1 gene mutant form inhibits the reaction [[Dietary Fats co-treated with Choline deficiency] results in increased expression of CD5L mRNA] (PMID 29246445)
- [Methionine deficiency co-treated with Choline deficiency co-treated with Folic Acid deficiency] results in increased expression of CD63 mRNA (PMID 20938992)
- [Dietary Fats co-treated with Choline deficiency] results in increased expression of CD68 mRNA (PMID 29246445)
- [Methionine deficiency co-treated with Choline deficiency co-treated with Dietary Fats] results in increased expression of CD68 mRNA (PMID 31678261)
- [Methionine deficiency co-treated with Choline deficiency co-treated with Folic Acid deficiency] results in increased expression of CD68 mRNA (PMID 20938992)
- [Methionine deficiency co-treated with Choline deficiency] results in increased expression of CD68 mRNA (PMID 20697377)
- PANX1 gene mutant form inhibits the reaction [[Dietary Fats co-treated with Choline deficiency] results in increased expression of CD68 mRNA] (PMID 29246445)
- Smoke affects the reaction [[Methionine deficiency co-treated with Choline deficiency co-treated with Dietary Fats] results in increased expression of CD68 mRNA] (PMID 31678261)
- [Dietary Fats co-treated with Choline deficiency] results in increased expression of CD74 mRNA (PMID 29246445)
- PANX1 gene mutant form inhibits the reaction [[Dietary Fats co-treated with Choline deficiency] results in increased expression of CD74 mRNA] (PMID 29246445)
- [Methionine deficiency co-treated with Choline deficiency co-treated with Folic Acid deficiency] results in increased expression of CD83 mRNA (PMID 20938992)
- [Methionine deficiency co-treated with Choline deficiency co-treated with Folic Acid deficiency] results in increased expression of CD84 mRNA (PMID 20938992)
- [Methionine deficiency co-treated with Choline deficiency co-treated with Folic Acid deficiency] results in increased expression of CD9 mRNA (PMID 20938992)
- [Methionine deficiency co-treated with Choline deficiency co-treated with Folic Acid deficiency] results in increased expression of CDA mRNA (PMID 20938992)
- [Methionine deficiency co-treated with Choline deficiency co-treated with Folic Acid deficiency] results in decreased expression of CDADC1 mRNA (PMID 20938992)
